One subsystem of Koduru2022 - Lactobacillus fermentum ATCC 14931 (BioModels MODEL2210190004), a genome-scale metabolic model of Limosilactobacillus fermentum ATCC 14931: 5 reactions and 6 genes.

reaction | equation | compartment | EC | gene rule | PMID
alanyl aminopeptidase (cys-gly) | Cys-Gly + H2O <=> L-Cysteine + Glycine | cytoplasm | 3.4.11.2 | COBRAProtein534 [HMPREF0511_RS08465] | -
glutamate-cysteine ligase | ATP + L-Cysteine + L-Glutamate => ADP + gamma-L-Glutamyl-L-cysteine + H+ + Phosphate | cytoplasm | 6.3.2.2 | COBRAProtein257 [HMPREF0511_RS05110] or COBRAProtein259 [HMPREF0511_RS08045] or COBRAProtein258 [HMPREF0511_RS06595] | -
glutathione synthetase | ATP + gamma-L-Glutamyl-L-cysteine + Glycine => ADP + Reduced glutathione + H+ + Phosphate | cytoplasm | 6.3.2.3 | COBRAProtein257 [HMPREF0511_RS05110] | -
glutathione-disulfide reductase | 2 Reduced glutathione + NADP+ <=> Oxidized glutathione + H+ + NADPH | cytoplasm | 1.8.1.7 | COBRAProtein277 [HMPREF0511_RS00780] | -
aminopeptidase (pro-gly) | H2O + L-Prolinylglycine => Glycine + L-Proline | cytoplasm | 3.4.11.2 | COBRAProtein535 [HMPREF0511_RS07655] | -

Subsystem: Glutathione metabolism